A KEGG ortholog group

[Reactions catalysed]
* Quinone + Succinate <=> Hydroquinone + Fumarate (R02164)

[Pathways]
* Citrate cycle (TCA cycle) (map00020)
* Oxidative phosphorylation (map00190)
* Butanoate metabolism (map00650)
* Carbon fixation pathways in prokaryotes (map00720)
* Metabolic pathways (map01100)
* Biosynthesis of secondary metabolites (map01110)
* Microbial metabolism in diverse environments (map01120)
* Carbon metabolism (map01200)

[Modules]
* Citrate cycle (TCA cycle, Krebs cycle) (M00009)
* Citrate cycle, second carbon oxidation, 2-oxoglutarate => oxaloacetate (M00011)
* Succinate dehydrogenase, prokaryotes (M00149)
* Dicarboxylate-hydroxybutyrate cycle (M00374)
* Methylcitrate cycle (M00982)

The ortholog described above: succinate dehydrogenase subunit D
KEGG ortholog K18860
Symbol: sdhD, frdD
